# ustekinumab
Type: antibody, approved drug

Targets:
- IL-12B (antibody, binding, selective; pKd 9.6; human; PMID 34460338)
- IL-12B (antibody, binding, selective; pKd 11.1; human)